Peptidoglycan biosynthesis in Rhodopseudomonas palustris (strain TIE-1)

Class: Cell wall biogenesis

Member: Phospho-N-acetylmuramoyl-pentapeptide-transferase, gene mraY (Rpal_4051), UniProt B3QFN4, EC 2.7.8.13
  UDP-N-acetyl-alpha-D-muramoyl-L-alanyl-gamma-D-glutamyl-meso-2,6-diaminopimeloyl-D-alanyl-D-alanine + di-trans,octa-cis-undecaprenyl phosphate = di-trans,octa-cis-undecaprenyl diphospho-N-acetyl-alpha-D-muramoyl-L-alanyl-D-glutamyl-meso-2,6-diaminopimeloyl-D-alanyl-D-alanine + UMP [RHEA:28386]
  Cofactors: Mg(2+)
  Location: Cell inner membrane; Multi-pass membrane protein
  Function: Catalyzes the initial step of the lipid cycle reactions in the biosynthesis of the cell wall peptidoglycan: transfers peptidoglycan precursor phospho-MurNAc-pentapeptide from UDP-MurNAc-pentapeptide onto the lipid carrier undecaprenyl phosphate, yielding undecaprenyl-pyrophosphoryl-MurNAc-pentapeptide, known as lipid I.
  Evidence for the pathway: by sequence model
Member: Biosynthetic peptidoglycan transglycosylase, gene mtgA (Rpal_0526), UniProt B3QBD2, EC 2.4.99.28
  [GlcNAc-(1->4)-Mur2Ac(oyl-L-Ala-gamma-D-Glu-L-Lys-D-Ala-D-Ala)](n)-di-trans,octa-cis-undecaprenyl diphosphate + beta-D-GlcNAc-(1->4)-Mur2Ac(oyl-L-Ala-gamma-D-Glu-L-Lys-D-Ala-D-Ala)-di-trans,octa-cis-undecaprenyl diphosphate = [GlcNAc-(1->4)-Mur2Ac(oyl-L-Ala-gamma-D-Glu-L-Lys-D-Ala-D-Ala)](n+1)-di-trans,octa-cis-undecaprenyl diphosphate + di-trans,octa-cis-undecaprenyl diphosphate + H(+) [RHEA:23708]
  Location: Cell inner membrane; Single-pass membrane protein
  Evidence for the pathway: by sequence model
Member: UDP-N-acetylglucosamine 1-carboxyvinyltransferase, gene murA (Rpal_5024), UniProt B3QA35, EC 2.5.1.7
  phosphoenolpyruvate + UDP-N-acetyl-alpha-D-glucosamine = UDP-N-acetyl-3-O-(1-carboxyvinyl)-alpha-D-glucosamine + phosphate [RHEA:18681]
  Location: Cytoplasm
  Evidence for the pathway: by sequence model
Member: UDP-N-acetylenolpyruvoylglucosamine reductase, gene murB (Rpal_4046), UniProt B3QFM9, EC 1.3.1.98
  UDP-N-acetyl-alpha-D-muramate + NADP(+) = UDP-N-acetyl-3-O-(1-carboxyvinyl)-alpha-D-glucosamine + NADPH + H(+) [RHEA:12248]
  Cofactors: FAD
  Location: Cytoplasm
  Evidence for the pathway: by sequence model
Member: UDP-N-acetylmuramate--L-alanine ligase, gene murC (Rpal_4047), UniProt B3QFN0, EC 6.3.2.8
  UDP-N-acetyl-alpha-D-muramate + L-alanine + ATP = UDP-N-acetyl-alpha-D-muramoyl-L-alanine + ADP + phosphate + H(+) [RHEA:23372]
  Location: Cytoplasm
  Function: Cell wall formation.
  Evidence for the pathway: by sequence model
